TBC1D26 (Homo sapiens): relations recorded in Comparative Toxicogenomics Database

TBC1D26 is affected by Resveratrol [PMID 23557933]; benzo[a]pyrene [PMID 27901495]; bisphenol A [PMID 31715268]; valproic acid [PMID 29154799].